Subunit: TP63
Organism: Homo sapiens

Complexes listed under this subunit:
1. CSNK1D x2, TP63 [PDB; PDB:6ru6, PDB:6ru7, PDB:6ru8]
2. TP73 x2, TP63 x2 [PDB, hu.MAP3; PDB:8p9d, PDB:2nb1, PDB:8p9c, PDB:8p9e]
3. TP63 x8 [PDB; PDB:4a9z, PDB:3us1, PDB:3qym, PDB:3zy0, PDB:7z73, PDB:7z71, PDB:3us0, PDB:3us2]